(1S,2R)-Naphthalene epoxide (cpd10484) in ModelSEED biochemistry

formula C10H8O, charge 0, mass 144.0; SMILES C1=C[C@H]2O[C@H]2c2ccccc21; InChIKey XQIJIALOJPIKGX-ZJUUUORDSA-N

Synonyms: (1S,2R)-Naphthalene 1,2-oxide

KEGG C14787

Formed in:
- NADPH + O2 + H+ + Naphthalene => H2O + NADP + (1S,2R)-Naphthalene epoxide (rxn04808, EC 1.14.14.1)
Consumed in:
- GSH + (1S,2R)-Naphthalene epoxide <=> (1R)-Glutathionyl-(2R)-hydroxy-1,2-dihydronaphthalene (rxn04810, EC 2.5.1.18)
- GSH + (1S,2R)-Naphthalene epoxide <=> (1S)-Hydroxy-(2S)-glutathionyl-1,2-dihydronaphthalene (rxn04811, EC 2.5.1.18)
- (1S,2R)-Naphthalene epoxide => 1-Naphthol (rxn04817)
- (1S,2R)-Naphthalene epoxide => 2-Naphthol (rxn04819)
- H2O + (1S,2R)-Naphthalene epoxide <=> 1,2-Dihydronaphthalene-1,2-diol (rxn04821, EC 3.3.2.9)
- H2O + (1S,2R)-Naphthalene epoxide <=> cis-1,2-Dihydronaphthalene-1,2-diol (rxn15645, EC 3.3.2.9)
- H2O + (1S,2R)-Naphthalene epoxide <=> trans-1,2-Dihydronaphthalene-1,2-diol (rxn15646, EC 3.3.2.9)